Relations of Homo sapiens MIR1193 in Comparative Toxicogenomics Database, through Pathway Commons

MIR1193 is affected by methylisothiazolinone [PMID 31629900]; sodium fluoride [PMID 26339601].